creatine biosynthesis

Organism: Mus musculus
Source: MouseCyc (gene list; steps from MetaCyc)

Identifier: PWY3DJ-35588

Genes (4): Gatm, Gamt, Ckm, Ckb
